# Itraconazole Drug Metabolism Action Pathway (PW145254)

Organism: Homo sapiens
Category: Drug Action

## Compounds and other labels in the diagram
Itraconazole